Transcription factor: HOXA5 (homeobox A5)
Organism: Homo sapiens
Source: CollecTRI
Content: signed transcription factor to target gene interactions collected from curated and text-mined resources

Activated targets (6):
- ARHGEF1 (Rho guanine nucleotide exchange factor 1): TRRUST; PMID 17379095
- PGR (progesterone receptor): DoRothEA-A, ExTRI, NTNU curated, TFactS, TRRUST; PMID 10875927
- PTN (pleiotrophin): DoRothEA-A, ExTRI, HTRI, TFactS, TRRUST; PMID 15757903
- THBS2 (thrombospondin 2): GEREDB; PMID 16379594
- TNC (tenascin C): ExTRI, NTNU curated; PMID 1372434
- ZEB1 (zinc finger E-box binding homeobox 1): ExTRI, NTNU curated; PMID 23943797

Repressed targets (1):
- HOXA4 (homeobox A4): GEREDB; PMID 7622051

Targets with no sign in the literature, counted as activated by default (10):
- DST (dystonin): GEREDB; PMID 10504454
- HOXA5 (homeobox A5): TFactS
- IGFBP1 (insulin like growth factor binding protein 1): ExTRI; PMID 12163409
- KDR (kinase insert domain receptor): ExTRI; PMID 16379594
- LHX2 (LIM homeobox 2): ExTRI; PMID 23864708
- MLH1 (mutL homolog 1): ExTRI, HTRI, TFactS; PMID 16756717
- PAX1 (paired box 1): GEREDB; PMID 11900462
- SLC6A2 (solute carrier family 6 member 2): ExTRI; PMID 11923423
- TH (tyrosine hydroxylase): TRRUST; PMID 12670698
- TP53 (tumor protein p53): ExTRI; PMID 10879542, 23864708
